Transport of nucleotide sugars

Organism: Homo sapiens
Source: Reactome R-HSA-727802

Nucleotide sugars are used as sugar donors by glycosyltransferases to create the sugar chains for glycoconjugates such as glycoproteins, polysaccharides and glycolipids. Glycosyltransferases reside mainly in the lumen of the Golgi apparatus and endoplasmic reticulum (ER) whereas nucleotide sugars are synthesized in the cytosol. The human solute carrier family SLC35 encode nucleotide sugar transporters (NSTs) which can mediate the antiport of nucleotide sugars in exchange for the corresponding nucleoside monophosphates (eg. UMP for UDP-sugars). Owing to their function, NSTs are primarily located on Golgi and ER membranes (He L et al, 2009; Handford M et al, 2006; Ishida N and Kawakita M, 2004).
Evidence (PubMed): 12759756, 19164095, 16981043

Parent pathway: Transport of vitamins, nucleosides, and related molecules

Steps (the source gives no order):

(1) SLC35D2 exchanges UDP-GlcNAc for UMP
UDP-GlcNAc [cytosol] + UMP [Golgi lumen] → UDP-GlcNAc [Golgi lumen] + UMP [cytosol]
Enzyme or catalyst: SLC35D2 [Golgi membrane], nucleotide-sugar transmembrane transporter activity
The human gene SLC35D2 encodes the UDP-N-acetylglucosamine/UDP-glucose/GDP-mannose transporter (UGTREL8; homolog of Fringe connection protein 1, HFRC1). It resides on the Golgi membrane where it mediates the transport of nucleotide sugars including UDP-GlcNAc into the Golgi lumen in exchange for UMP (Suda et al. 2004, Ishida et al. 2005).
Where:
  UDP-GlcNAc = UDP-N-acetyl-alpha-D-glucosamine(2-)
  UMP = uridine 5'-monophosphate(2-)
Evidence (PubMed): 15607426, 15082721
Leads on, in another pathway, to: B3GNT1,2,3,4,7 add GlcNAc to form Keratan-PG (in Keratan sulfate biosynthesis); EXTL3 dimer transfers GlcNAc to the GAG linker (in HS-GAG biosynthesis); EXT1:EXT2 transfers GlcNAc to the heparan chain (in HS-GAG biosynthesis)

(2) SLC35B4 mediates the transport of UDP-N-acetylglucosamine into the Golgi lumen
UDP-GlcNAc [cytosol] → UDP-GlcNAc [Golgi lumen]
Enzyme or catalyst: SLC35B4 [Golgi membrane], UDP-N-acetylglucosamine transmembrane transporter activity
The human gene SLC35B4 encodes the bifunctional UDP-xylose and UDP-N-acetylglucosamine transporter YEA4. YEA4 resides on the Golgi membrane and mediates the influx of UDP-N-acetylglucosamine into the lumen (Ashikov A et al, 2005).
Evidence (PubMed): 15911612
Leads on, in another pathway, to: B3GNT1,2,3,4,7 add GlcNAc to form Keratan-PG (in Keratan sulfate biosynthesis); EXTL3 dimer transfers GlcNAc to the GAG linker (in HS-GAG biosynthesis); EXT1:EXT2 transfers GlcNAc to the heparan chain (in HS-GAG biosynthesis)

(3) SLC35B2,3 exchange cytosolic PAPS with Golgi PAP
PAPS [cytosol] + PAP [Golgi lumen] → PAPS [Golgi lumen] + PAP [cytosol]
Enzyme or catalyst: PAPST1,2 [Golgi membrane], 3'-phosphoadenosine 5'-phosphosulfate transmembrane transporter activity
The human gene SLC35B2 encodes the adenosine 3'-phospho 5'-phosphosulfate transporter 1 (PAPST1) (Ozeran et al. 1996, Kamiyama et al. 2003). In human tissues, PAPST1 is highly expressed in the placenta and pancreas and present at lower levels in the colon and heart. The human gene SLC35B3 encodes a human PAPS transporter gene that is closely related to PAPST1. Called PAPST2, it is predominantly expressed in the colon (Kamiyama et al. 2006). Both proteins can transport PAPS from the cytosol to the Golgi lumen, simultaneously antiporting PAP back to cytosol. Mutations in SLC35B2 can lead to hypomyelinating leukodystrophy (HLD26, MIM:620269; Guasto et al., 2022).
Where:
  PAPS = 3'-phosphonato-5'-adenylyl sulfate(4-)
  PAP = adenosine 3',5'-bismonophosphate(4-)
  PAPST1,2 = any of SLC35B2, SLC35B3
Evidence (PubMed): 35325049, 12716889, 16492677, 8619989
Follows, from another pathway: adenylyl sulfate (APS) + ATP => PAPS + ADP (in Transport and metabolism of PAPS)
Leads on, in another pathway, to: CHST10 sulfates matriglycan chain (in Matriglycan biosynthesis on DAG1); CHST1 transfers sulfate to Gal on keratan chain (in Keratan sulfate biosynthesis); NDST1-4 can sulfate a glucosamine residue in heparan to form heparan sulfate (HS) (in HS-GAG biosynthesis); HS3ST2-6 sulfate GlcN at C3 in heparan sulfate (in HS-GAG biosynthesis); CHST14 transfers SO4(2-) to GalNAc in dermatan or DS (in DS-GAG biosynthesis); TPST1,2 transfer SO4(2-) from PAPS to PODXL2 (in Cytosolic sulfonation of small molecules); HS6STs sulfate GlcN at C6 in heparan sulfate/heparin (in HS-GAG biosynthesis); HS2ST1 trimer sulfates IdoA at C2 in heparan sulfate (in HS-GAG biosynthesis); CHST11,12,13,9 transfer sulfate to (4-)GalNAc (in CS-GAG biosynthesis); CHST15 transfers sulfate to (6-)GalNAc-4-sulfate (in DS-GAG biosynthesis); CHST15 transfers sulfate to (6-)GalNAc-4-sulfate (in CS-GAG biosynthesis); Dermatan sulfate can be further sulfated on position 2 of iduronate (in DS-GAG biosynthesis); Sulfation of GlcNAc residues on Keratan-PG forms KSPG (in Keratan sulfate biosynthesis); Chondroitin can be sulfated on position 6 of GalNAc by CHST3,7 (in CS-GAG biosynthesis); TPST1,2 transfer SO4(2-) from PAPS to FVIII (in Gamma carboxylation, hypusinylation, hydroxylation, and arylsulfatase activation); HS3ST1 sulfates GlcN at C3 in heparan sulfate (in HS-GAG biosynthesis); CHST4 transfers SO4(2-) from PAPS to Core 2 mucins (in O-linked glycosylation of mucins)

(4) SLC35A2 exchanges UDP-Gal, UDP-GalNAc for UMP
UMP [Golgi lumen] + UDP-Gal, UDP-GalNAc [cytosol] → UMP [cytosol] + UDP-Gal, UDP-GalNAc [Golgi lumen]
Enzyme or catalyst: SLC35A2 [Golgi membrane], UDP-galactose transmembrane transporter activity
The human gene SLC35A2 encodes the UDP-galactose transporter (Miura et al. 1996). It is located on the Golgi membrane and mediates the antiport of UDP-Gal into the Golgi lumen in exchange for UMP. This transporter is also known to transport UDP-N-acetylgalactosamine (UDP-GalNAc) by the same antiport mechanism (Segawa et al. 2002).
Where:
  UDP-Gal, UDP-GalNAc = any of UDP-Gal, UDP-GalNAc
  UDP-Gal = UDP-alpha-D-galactose(2-)
  UDP-GalNAc = UDP-N-acetyl-D-galactosamine(2-)
Evidence (PubMed): 11784306, 8889805
Leads on, in another pathway, to: B3GALT6 transfers Gal to the tetrasaccharide linker (in Glycosaminoglycan-protein linkage region biosynthesis); B4GALTs transfer Gal to the N-glycan precursor (in Keratan sulfate biosynthesis); Glc + UDP-Gal => Lac + UDP (in Lactose synthesis); CSGALNACTs transfer GalNAc to CS linker glycan (in CS-GAG biosynthesis); B4GALTs transfer Gal to a branch of keratan (in Keratan sulfate biosynthesis); B4GALTs transfer Gal to the keratan chain (in Keratan sulfate biosynthesis); GalNAc is added to chondroitin (in CS-GAG biosynthesis); Galactose is the second sugar added in the tetrasaccharide linker (in Glycosaminoglycan-protein linkage region biosynthesis)

(5) SLC35A3 exchanges UDP-GlcNAc for UMP
UDP-GlcNAc [cytosol] + UMP [Golgi lumen] → UDP-GlcNAc [Golgi lumen] + UMP [cytosol]
Enzyme or catalyst: SLC35A3 [Golgi membrane], UDP-N-acetylglucosamine transmembrane transporter activity
The human gene SLC35A3 encodes a UDP-GlcNAc transporter (Ishida et al. 1999). It is ubiquitously expressed and resides on the Golgi membrane where it transports UDP- N-acetylglucosamine (GlcNAc) into the Golgi lumen in exchange for UMP.
Evidence (PubMed): 10393322
Leads on, in another pathway, to: B3GNT1,2,3,4,7 add GlcNAc to form Keratan-PG (in Keratan sulfate biosynthesis); EXTL3 dimer transfers GlcNAc to the GAG linker (in HS-GAG biosynthesis); EXT1:EXT2 transfers GlcNAc to the heparan chain (in HS-GAG biosynthesis)

(6) SLC35B4 mediates the transport of UDP-xylose into the Golgi lumen
UDP-Xyl [cytosol] → UDP-Xyl [Golgi lumen]
Enzyme or catalyst: SLC35B4 [Golgi membrane], UDP-xylose transmembrane transporter activity
The human gene SLC35B4 encodes the bifunctional UDP-xylose and UDP-N-acetylglucosamine transporter YEA4. YEA4 resides on the Golgi membrane and mediates the influx of UDP-xylose into the lumen (Ashikov A et al, 2005).
Where:
  UDP-Xyl = UDP-alpha-D-xylose(2-)
Evidence (PubMed): 15911612
Leads on, in another pathway, to: XYLTs transfer Xyl to core protein (in Glycosaminoglycan-protein linkage region biosynthesis)

(7) SLC35C1 transports GDP-Fuc from cytosol to Golgi lumen
GMP [Golgi lumen] + GDP-Fuc [cytosol] → GDP-Fuc [Golgi lumen] + GMP [cytosol]
Enzyme or catalyst: SLC35C1 [Golgi membrane], GDP-fucose transmembrane transporter activity
SLC35C1 encodes a GDP-fucose transporter that resides on the Golgi membrane and mediates the exchange of cytosolic GDP-fucose (GDP-Fuc) for GMP in the Golgi lumen (Forster-Fromme et al. 2017). Defects in SLC35C1 cause the congenital disorder of glycosylation type 2C, also known as leukocyte adhesion deficiency type II (LAD2) (Lubke et al. 2001).
Where:
  GMP = guanosine 5'-monophosphate(2-)
  GDP-Fuc = GDP-beta-L-fucose(2-)
Evidence (PubMed): 11326280, 27738779
Follows, from another pathway: GFUS dimer reduces GDP-KDGal to GDP-Fuc (in GDP-fucose biosynthesis); FPGT transfers guanylyl group from GTP to Fuc1P to form GDP-Fuc (in GDP-fucose biosynthesis)
Leads on, in another pathway, to: FUT3 transfers L-fucose to Gal1,3GlcNAc (in Reactions specific to the complex N-glycan synthesis pathway); FUT8 transfers fucosyl group from GDP-Fuc to GlcNAc of NGP (in Reactions specific to the complex N-glycan synthesis pathway)

(8) SLC35D1 hexamer transports UDP-GlcA, UDP-GlcNAc from cytosol to endoplasmic reticulum lumen
UDP-GlcA [cytosol] + UDP-GlcNAc [cytosol] → UDP-GlcNAc [endoplasmic reticulum lumen] + UDP-GlcA [endoplasmic reticulum lumen]
Enzyme or catalyst: SLC35D1 hexamer [endoplasmic reticulum membrane], UDP-glucuronate transmembrane transporter activity
The UDP-glucuronic acid/UDP-N-acetylgalactosamine transporter (SLC35D1) in hexameric form transports both UDP-glucuronic acid (UDP-GlcA) and UDP-N-acetylgalactosamine (UDP-GalNAc) from the cytosol into the ER lumen across the ER membrane (Muraoka et al. 2001). These substrates participate in glucuronidation and/or chondroitin sulfate biosynthesis.
Where:
  UDP-GlcA = UDP-alpha-D-glucuronate(3-)
  SLC35D1 hexamer = complex of 6 SLC35D1
Evidence (PubMed): 11322953
Follows, from another pathway: UDP-glucose is oxidised to UDP-glucuronate (in Formation of the active cofactor, UDP-glucuronate)
Leads on, in another pathway, to: UGTs transfer GlcA from UDP-GlcA to O-centre substrates (in Aspirin ADME); UGT1A1 tetramer transfers GlcA from UDP-GlcA to BMG to form BDG (in Heme degradation); UGT1A1 transfers GlcA from UDP-GlcA to BIL to form BMG (in Heme degradation); UGT1A4 transfers GlcA from UDP-GlcA to BIL to form BMG (in Heme degradation); Formation of N-glucuronides (in Glucuronidation); UGT1A4 transfers GlcA from UDP-GlcA to BMG to form BDG (in Heme degradation)

(9) SLC35D2 mediates the antiport of GDP-mannose in exchange for GMP
GDP-Man [cytosol] + GMP [Golgi lumen] → GMP [cytosol] + GDP-Man [Golgi lumen]
Enzyme or catalyst: SLC35D2 [Golgi membrane], nucleotide-sugar transmembrane transporter activity
The human gene SLC35D2 encodes the UDP-N-acetylglucosamine/UDP-glucose/GDP-mannose transporter (UGTREL8; homolog of Fringe connection protein 1, HFRC1). It resides on the Golgi membrane where it mediates the antiport of GDP-mannose into the Golgi lumen in exchange for GMP (Suda T et al, 2004; Ishida N et al, 2005).
Where:
  GDP-Man = GDP-alpha-D-mannose(2-)
Evidence (PubMed): 15607426, 15082721

(10) SLC35D2 exchanges UDP-D-glucose for UMP
UMP [Golgi lumen] + UDP-Glc [cytosol] → UMP [cytosol] + UDP-Glc [Golgi lumen]
Enzyme or catalyst: SLC35D2 [Golgi membrane], nucleotide-sugar transmembrane transporter activity
The human gene SLC35D2 encodes the UDP-N-acetylglucosamine/UDP-glucose/GDP-mannose transporter (UGTREL8; homolog of Fringe connection protein 1, HFRC1). It resides on the Golgi membrane where it mediates the transport of nucleotide sugars including UDP-D-glucose into the Golgi lumen in exchange for UMP (Suda et al. 2004, Ishida et al. 2005).
Where:
  UDP-Glc = UDP-alpha-D-glucose(2-)
Evidence (PubMed): 15607426, 15082721

(11) SLC35D2 exchanges UDP-GlcA for UMP
UDP-GlcA [cytosol] + UMP [Golgi lumen] → UDP-GlcA [Golgi lumen] + UMP [cytosol]
Enzyme or catalyst: SLC35D2 [Golgi membrane], UDP-glucuronate transmembrane transporter activity
Nucleotide sugar transporter SLC35D2 is inferred to mediate the exchange of UDP-GlcA and UMP across the Golgi membrane, based on the localization of SLC35D2 protein to this membrane (Ishida et al. 2005) and the close structural relationship between SLC35D2 and SLC35D1, which mediates UDP-GlcA transport across the ER membrane (Muraoka et al. 2001).
Evidence (PubMed): 15607426, 17599910
Leads on, in another pathway, to: UXS1 tetramer decarboxylates UDP-glucuronate to UDP-xylose (in Glycosaminoglycan-protein linkage region biosynthesis)

(12) SLC35A1 exchanges CMP-Neu5Ac for CMP
CMP-Neu5Ac [cytosol] + CMP [Golgi lumen] → CMP-Neu5Ac [Golgi lumen] + CMP [cytosol]
Enzyme or catalyst: SLC35A1 [Golgi membrane], CMP-N-acetylneuraminate transmembrane transporter activity
The human gene SLC35A1 encodes the CMP-sialic acid transporter which mediates the antiport of CMP-sialic acid (CMP-Neu5Ac) into the Golgi lumen in exchange for CMP (Ishida et al. 1996). Defects in SLC35A1 are the cause of congenital disorder of glycosylation type 2F (CDG2F; MIM:603585). CDGs are a family of severe inherited diseases caused by a defect in protein N-glycosylation (Martinez-Duncker et al. 2005).
Where:
  CMP-Neu5Ac = CMP-N-acetyl-beta-neuraminate(2-)
  CMP = cytidine 5'-monophosphate(2-)
Evidence (PubMed): 15576474, 9010752
Follows, from another pathway: Nuclear CMP-Neu5Ac translocates to cytosol (in Sialic acid metabolism)
Leads on, in another pathway, to: ST3GAL5 transfers NeuNAc to ceramides (in Glycosphingolipid biosynthesis); ST6GALNAC1-6 transfer Neu5Ac to terminal GalNAc (alpha-2,6 link) (in Sialic acid metabolism); ST8SIA1-6 transfer Neu5Ac to terminal Neu5Ac residues (in Sialic acid metabolism); ST3GAL1-6 transfer Neu5Ac to terminal Gal (alpha-2,3 link) (in Sialic acid metabolism); ST6GAL1,2 transfer Neu5Ac to terminal Gal (alpha-2,6 link) (in Sialic acid metabolism)

Genes (9): SLC35A1, SLC35A2, SLC35A3, SLC35B2, SLC35B3, SLC35B4, SLC35C1, SLC35D1, SLC35D2